Schematic diagram illustrating the different mechanisms by which P2 receptor subtypes might alter cancer cell function
Purinergic signalling and cancer. Geoffrey Burnstock, et al. Purinergic Signal. 2013 Dec;9(4):491-540. PMC3889385, F1

Schematic diagram illustrating the different mechanisms by which P2 receptor subtypes might alter cancer cell function. P2Y1 and P2Y2 receptors could affect the rate of cell proliferation through altering the intracellular levels of cAMP by modulating adenylyl cyclase (AC) or by increasing intracellular calcium levels through the phospholipase C (PLC) pathway. P2X5 and P2Y11 receptor activation might switch the cell cycle from proliferation into a state of differentiation. The P2X7 receptor activates the apoptotic caspase enzyme system. (Reproduced from [] with permission.)
